Organism: Homo sapiens

Receptors in cell-cell communication lists:
- NEO1 (Neogenin): listed by Baccin 2019 (via LIANA), CellTalkDB, Cellinker (via LIANA), ConnectomeDB2025, EMBRACE (via LIANA), HPMR (via LIANA), LIANA consensus, LRdb, NicheNet v1, NicheNet v2, OmniPath ligrecextra, Ramilowski 2015, Raredon 2019, connectomeDB2020, iTALK; secreted ligand; inferred from the human pair; literature supported; inhibition; BMP; PMID 26198319, 32196115, 15258590, 18485097
- BMPR1B (Bone morphogenetic protein receptor type-1B): listed by CellTalkDB, EMBRACE (via LIANA), LIANA consensus, LRdb, NicheNet v2, OmniPath ligrecextra, Ramilowski 2015, iTALK; putative; PMID 32196115
- BMPR2 (Bone morphogenetic protein receptor type-2): listed by CellTalkDB, EMBRACE (via LIANA), LIANA consensus, LRdb, NicheNet v2, OmniPath ligrecextra, Ramilowski 2015, iTALK; putative; PMID 32196115
- HJV (Hemojuvelin): listed by CellTalkDB, EMBRACE (via LIANA), LIANA consensus, NicheNet v2, OmniPath ligrecextra; PMID 32196115
- TFR2 (Transferrin receptor protein 2): listed by CellTalkDB, ConnectomeDB2025, LIANA consensus, NicheNet v2; PMID 22728873
- HFE2: listed by LRdb, Ramilowski 2015, iTALK; putative
- HFE (Hereditary hemochromatosis protein): listed by CellTalkDB, LIANA consensus; PMID 22728873

Ligand: RGMA
Protein name: Repulsive guidance molecule A